Pathway figure: Main lipid classes and biochemical pathways involved in the production of TAG in developing seeds
Paper: An alternative pathway for the effective production of the omega‐3 long‐chain polyunsaturates EPA and ETA in transgenic oilseeds. Noemi Ruiz‐Lopez, et al. Plant Biotechnol J. 2015 Dec;13(9):1264-1275. PMC4973703, Figure 2
Automatic matches of the figure's words to Homo sapiens gene names (unchecked): PSD, LPA, PC

Caption: Schematic diagram of the main lipid classes and biochemical pathways involved in the production of TAG in developing seeds. Indicated are the omega‐3 and omega‐6 LC‐PUFAs percentages (%) in main lipid fractions of Camelina sativa seeds from line AP5#1_5 (T3). The relative sizes of the different pools are not directly reflected by the size of each node—the predominant major lipid class is TAG, followed by DAG. The major phospholipid species is PC, and then PE, although all phospholipids are minor components compared to neutral lipids. The acyl‐CoA pool is a very small but highly dynamic pool. Fluxes between the different pools are bidirectional (apart from the terminal synthesis of TAG) and consequently can only be inferred from these steady‐state measurements. CPT, CDP‐choline: diacylglycerol cholinephosphotransferase; DGAT, acyl‐CoA:diacylglycerol acyltransferase; EPT, CDP‐ethanolamine:diacylglycerol ethanolaminephosphotransferase; G3P, glycerol‐3‐phosphate; GPAT, acyl‐CoA:glycerol 3‐phosphate acyltransferase; LACS, long‐chain acyl‐CoA synthetase; LPA, lysophosphatidic acid; LPAT, acyl‐CoA:lysophosphatidic acid acyltransferase; LPCAT, acyl‐CoA:lysophosphatidylcholine acyltransferase; PA, phosphatidic acid; PAP, phosphatidic acid phosphatase; PDAT, phospholipid:diacylglycerol acyltransferase; PDCT, phosphatidylcholine:diacyglycerol cholinephosphotransferase; PEM, phosphatidylethanolamine N‐methyltransferase; PLA 2, phospholipase A2; PSD, phosphatidylserine decarboxylase; and PSS, phosphatidylserine synthase.
